D-Lyxitol (cpd01307) in ModelSEED biochemistry

formula C5H12O5, charge 0, mass 152.0; SMILES OC[C@@H](O)C(O)[C@H](O)CO; InChIKey HEBKCHPVOIAQTA-QWWZWVQMSA-N

Synonyms: (2R,4R)-pentane-1,2,3,4,5-pentol; D-Arabinitol; D-Arabinol; D-Arabitol; D-arabinitol; D-arabinol; D-arabitol

KEGG C01904; MetaCyc CPD-355; ChEBI 18333; BiGG abt__D

Formed in:
- H+ [outside] + D-Lyxitol [outside] <=> H+ [inside] + D-Lyxitol [inside] (rxn12551)
- D-Lyxitol [outside] <=> D-Lyxitol [inside] (rxn29406)
- H2O [inside] + ATP [inside] + D-Lyxitol [outside] => ADP [inside] + Phosphate [inside] + H+ [inside] + D-Lyxitol [inside] (rxn29748)
Consumed in:
- NAD + D-Lyxitol <=> NADH + H+ + D-Lyxulose (rxn03883, EC 1.1.1.11)
- NAD + D-Lyxitol <=> NADH + H+ + D-Ribulose (rxn04932, EC 1.1.1.250)
- NADP + D-Lyxitol <=> NADPH + H+ + D-Lyxulose (rxn04941, EC 1.1.1.287)
- NADP + D-Lyxitol <=> NADPH + H+ + D-Ribulose (rxn04942, EC 1.1.1.287)
- NAD + D-Lyxitol <=> NADH + H+ + alpha-D-Ribulose (rxn15657, EC 1.1.1.250)
- NADP + D-Lyxitol <=> NADPH + H+ + alpha-D-Ribulose (rxn15661, EC 1.1.1.287)
- O2 + D-Lyxitol => H2O2 + D-Arabinose (rxn54730)
- H+ [inside] + D-Lyxitol [outside] + PTSH-PHOSPHORYLATED [inside] <=> D-Arabinitol 1-phosphate [inside] + Protein-Histidines [inside] (rxn58563)
- NADP + D-Lyxitol <=> NADPH + H+ + D-ARABINOSE (rxn60263)